PrpR regulon
Vibrio vulnificus CMCP6, RegPrecise 3

Biological process: Methylcitrate utilization
Effector: 2-methylcitrate
Regulator family: GntR/Others
Regulator locus tag: VV1_2733
Regulog: PrpR - Vibrionales
Regulator type: Transcription factor
Regulation mode: repressor
Size: 6 genes in 1 operons
Method: comparative genomics reconstruction; positions are relative to the first gene's start codon

Regulated operons:
- prpR-prpB-prpC-acnD-prpF-prpE. Sites: ATTGTCGACAAT at -99 (score 5.8); ATTGTCGACAAT at -80 (score 5.8); ATTGTTGACAGA at -37 (score 4.1). Genes: prpR (VV1_2733): Propionate catabolism operon transcriptional regulator of GntR family; prpB (VV1_2732): Methylisocitrate lyase (EC 4.1.3.30); prpC (VV1_2731): 2-methylcitrate synthase (EC 2.3.3.5); acnD (VV1_2730): Aconitate hydratase, predicted 2-methylcitrate dehydratase FeS dependent (EC 4.2.1.79); prpF (VV1_2729): Aconitase accessory protein PrpF; prpE (VV1_2728): Propionyl-CoA synthetase (EC 6.2.1.17).
